Mir802 (MGI:MGI:3691608)
GO-CAM causal activity model. Organism: Mus musculus.

Annotated activities:
- Mir802 acts causally upstream of or within cellular response to amino acid stimulus (occurs in liver) [direct assay: PMID 20548288]